2,2',3,4,4',5',6-heptabromodiphenyl ether
Homo sapiens, Comparative Toxicogenomics Database, MeSH C483839

2,2',3,4,4',5',6-heptabromodiphenyl ether results in decreased activity of protein:
- CYP17A1 (PMID 16828825)

Interactions in context:
- 2,2',3,4,4',5',6-heptabromodiphenyl ether binds to and results in decreased activity of AR protein (PMID 16601080, 23398518)
- [Industrial Waste results in increased abundance of 2,2',3,4,4',5',6-heptabromodiphenyl ether] which results in increased expression of DIO1 mRNA (PMID 31454572)
- 2,2',3,4,4',5',6-heptabromodiphenyl ether binds to and results in decreased activity of PGR protein (PMID 16601080, 23398518)
- [Industrial Waste results in increased abundance of 2,2',3,4,4',5',6-heptabromodiphenyl ether] which results in decreased expression of SERPINA7 protein (PMID 31454572)
- 2,2',3,4,4',5',6-heptabromodiphenyl ether inhibits the reaction [[Estradiol co-treated with Phosphoadenosine Phosphosulfate] results in increased activity of SULT1A1 protein] (PMID 16601080)
- [Industrial Waste results in increased abundance of 2,2',3,4,4',5',6-heptabromodiphenyl ether] which results in decreased expression of THRA mRNA (PMID 31454572)

Effects on cell and tissue processes:
- 2,2',3,4,4',5',6-heptabromodiphenyl ether affects hormone metabolic process, in Serum (PMID 23333513)
- [Flame Retardants results in increased abundance of 2,2',3,4,4',5',6-heptabromodiphenyl ether] which results in decreased thyroid hormone generation, in Fetal Blood (PMID 21106438)
- [Halogenated Diphenyl Ethers results in increased abundance of 2,2',3,4,4',5',6-heptabromodiphenyl ether] which results in decreased thyroid hormone generation, in Fetal Blood (PMID 21106438)
